rrp2
Schizosaccharomyces pombe, Gene Ontology annotations (PomBase)

Regulator gene: SPBC23E6.02, DNA translocase/ SUMO-targeted ubiquitin ligase E3

Targets (1):
- top2 (SPBC1A4.03c), DNA topoisomerase II: target of ubiquitin protein ligase activity, direct assay, PMID 28552615
